Reaction: 24 UDP (MNXM1102128) + Myristoyllipoteichoic acid (n=24) (MNXM149117) = 24 UDP-alpha-D-glucose (MNXM1364019) + Myristoyllipoteichoic acid (n=24) (MNXM149118)
Not balanced or not checked.

The same reaction in each source database:
- BiGG: 24 UDP C9H11N2O12P2 + Myristoyllipoteichoic acid (n=24) = 24 UDPglucose + Myristoyllipoteichoic acid (n=24)

Names: Myristoyl-lipoteichoic acid synthesis (n=24), linked, glucose substituted

Source identifiers: BiGG MLTAS
MetaNetX MNXR143244
